Astrocyte calcium-dependent vasoactive signaling pathways
The contribution of astrocytes to the regulation of cerebral blood flow. Clare Howarth. Front Neurosci. 2014;8:103. PMC4023041, F2

Astrocyte calcium-dependent vasoactive signaling pathways. Neuronally released glutamate can act on astrocyte mGluRs, activating PLC, and increasing astrocyte [Ca2+]i, activating PLA2 resulting in the release of AA from the plasma membrane. AA can be metabolized within the astrocyte to form PgE2 or EETs which are released and act on smooth muscle cells, evoking vasodilation. Alternatively, AA can be released and act on smooth muscle cells where it is metabolized to the vasoconstrictor 20-HETE. ATP can activate Ca2+-mediated downstream vasoactive pathways either by acting on P2Y receptors and activating PLC or via P2X7 receptors, increasing [Ca2+]i. An alternative vasoactive pathway downstream of the [Ca2+]i increase is the activation of BKCa channels and subsequent efflux of the vasodilator K+.
